5-azacytidine
Type: chemical
Organism: Homo sapiens
Identifier: CHEBI:2038

Targets:
1. 5-azacytidine (chemical) down-regulates the activity of DNMT1 by chemical inhibition. PMID 14585280